Organism: Homo sapiens
Source: OmniPath curated transcription factor targets

Targets, with the resources that list them (1):
- BRCA1 (BRCA1 DNA repair associated): CollecTRI, DoRothEA, TRRUST; PMID 23764426

Transcription factor: ZNF423 (zinc finger protein 423)
